Caption: Pyrazolylpyrimidinamines decorated by Petasis reaction (PR) as new IRE1α activators. (A) Three-component PR of amine, aldehyde, and boronic acid and application of PR in medicinal chemistry and drug discovery to yield bioactive small molecules. (B) A brief illustration of the inositol-requiring enzyme 1 alpha (IRE1α)-mediated unfolded protein response (UPR) pathway leading to XBP1 RNA splicing. (C) Results reported in this work in applying PR to obtain functionalized piperazines as new IRE1α activators
Paper: Pyrazolylpyrimidinamines
Decorated via Petasis Reaction
as Small-Molecule Activators of the RNA-Degrading Ribonuclease IRE1α. Amrutha K. Avathan Veettil, et al. ACS Bio Med Chem Au. 2026 Feb 27;6(2). PMC13087800, F1
Pathway figure: Pyrazolylpyrimidinamines decorated by Petasis reaction (PR) as new IRE1A activators
